Relations of Homo sapiens SLC22A14 in Comparative Toxicogenomics Database, through Pathway Commons

SLC22A14 is affected by Vanadium [PMID 19000753]; amphotericin B [PMID 28534445]; aristolochic acid A [PMID 33212167]; cocaine [PMID 18000554]; cyclosporin A [PMID 27989131]; fonofos [PMID 22847954]; paracetamol [PMID 22230336]; parathion [PMID 22847954]; terbufos [PMID 22847954].